Reaction: 5-methoxy-2-methyl-3-(all-trans-heptaprenyl)benzene-1,4-diol + H(+) + O2 + NADPH = NADP(+) + 3-demethylubiquinol-7 + H2O
Mass and charge balanced.
Compounds:
- 5-methoxy-2-methyl-3-(all-trans-heptaprenyl)benzene-1,4-diol (MNXM10365; chebi:84530), C43H66O3, charge 0, SMILES COC1=C(O)C(C/C=C(\C)CC/C=C(\C)CC/C=C(\C)CC/C=C(\C)CC/C=C(\C)CC/C=C(\C)CCC=C(C)C)=C(C)C(O)=C1
- H(+) (MNXM1; mnx:PROTON), H, charge 1, SMILES [H+]
- O2 (MNXM735438; chebi:15379), O2, charge 0, SMILES O=O
- NADPH (MNXM738702; chebi:57783), C21H26N7O17P3, charge -4, SMILES NC(=O)C1=CN([C@@H]2O[C@H](COP(=O)([O-])OP(=O)([O-])OC[C@H]3O[C@@H](N4C=NC5=C4N=CN=C5N)[C@H](OP(=O)([O-])[O-])[C@@H]3O)[C@@H](O)[C@H]2O)C=CC1
- NADP(+) (MNXM5; chebi:58349), C21H25N7O17P3, charge -3, SMILES NC(=O)C1=CC=C[N+]([C@@H]2O[C@H](COP(=O)([O-])OP(=O)([O-])OC[C@H]3O[C@@H](N4C=NC5=C4N=CN=C5N)[C@H](OP(=O)([O-])[O-])[C@@H]3O)[C@@H](O)[C@H]2O)=C1
- 3-demethylubiquinol-7 (MNXM9999; chebi:84431), C43H66O4, charge 0, SMILES COC1=C(O)C(C/C=C(\C)CC/C=C(\C)CC/C=C(\C)CC/C=C(\C)CC/C=C(\C)CC/C=C(\C)CCC=C(C)C)=C(C)C(O)=C1O
- H2O (WATER; mnx:WATER), H2O, charge 0, SMILES [H]O[H]

The same reaction in each source database:
- ModelSEED: NADPH + O2 + H+ + 6-methoxy-3-methyl-2-all-trans-heptaprenyl-1,4-benzoquinol = H2O + NADP + 2-heptaprenyl-3-methyl-5-hydroxy-6-methoxy-1,4-benzoquinol

Names: RXN-9228.c
EC numbers: 1.14.13.-
Source identifiers: ModelSEED rxn25460
MetaNetX MNXR177452
